Compound: Plastoquinone
KEGG compound C02061

## Properties
  Formula: C8H8O2(C5H8)n

## Reactions
  Plastoquinol + 2 Oxidized plastocyanin + 2 H+ <=> Plastoquinone + 2 Reduced plastocyanin + 4 H+ (R03817, EC 7.1.1.6)
  2 H2O + 2 Plastoquinone + 4 hn <=> Oxygen + 2 Plastoquinol (R09503, EC 1.10.3.9)
  15-cis-Phytoene + 2 Plastoquinone <=> 9,15,9'-tricis-zeta-Carotene + 2 Plastoquinol (R09652, EC 1.3.5.5)
  15-cis-Phytoene + Plastoquinone <=> 15,9'-dicis-Phytofluene + Plastoquinol (R09653, EC 1.3.5.5)
  15,9'-dicis-Phytofluene + Plastoquinone <=> 9,15,9'-tricis-zeta-Carotene + Plastoquinol (R09654, EC 1.3.5.5)

## Pathways
  Photosynthesis (map00195)
  Metabolic pathways (map01100)

## Modules
  Photosystem II (M00161)
  Cytochrome b6f complex (M00162)

## Comment
  Generic compound in reaction hierarchy
  Plastoquinone-1 (n=1)
  Plastoquinone-9 (n=9)

## Cross-references
  CAS: 112055-76-2
  PubChem: 5150
  ChEBI: 176288 17757 72953
  J-GLOBAL: J1.379.903B
